Text mining of the figure suggests these Homo sapiens genes: PRKAG2, MTOR, WIPI1, PRKAA1, CAMK1, PRKAB2, PRKAG3, CAMKK2, PRKAG1, PRKAB1, PRKAA2

Caption: A proposed model of Ca2+ signaling in PCV2-induced autophagy in PK-15 cells. PCV2-nduced autophagy likely results from activation of IP3R and elevation of cytosolic Ca2+, which then upregulates CaMKKβ with subsequent activation of its downstream molecules AMPK and CaMKI. Two branches of the CaMKKβ signaling pathway are involved: CaMKKβ/AMPK/extracellular signal-regulated kinase (ERK)/tuberous sclerosis complex 2 (TSC2)/mammalian target of rapamycin (mTOR) and CaMKKβ/CaMKI/WIPI1 in PCV2-infected cells.
Paper: Porcine Circovirus Type 2 Activates CaMMKβ to Initiate Autophagy in PK-15 Cells by Increasing Cytosolic Calcium. Yuanxing Gu, et al. Viruses. 2016 May;8(5):135. PMC4885090, Figure 9
Pathway figure: Proposed model of Ca2+ signaling in PCV2-induced autophagy in PK-15 cells
